Tuning Deazaflavins Towards Highly Potent Reducing Photocatalysts Guided by Mechanistic Understanding – Enhancement of the Key Step by the Internal Heavy Atom Effect
Tuning Deazaflavins Towards Highly Potent Reducing Photocatalysts Guided by Mechanistic Understanding – Enhancement of the Key Step by the Internal Heavy Atom Effect. Tetiana Pavlovska, et al. Chemistry. 2022 Aug 16;28(46):e202200768. PMC9541856, F5

Photocatalytic reaction mechanism in a Jablonski type diagram (left, vertical axis represents a relative energy scale) and the structures of photocatalysts with increasing IHAE (right). DIPEA as a sacrificial electron donor (Ssac) reacts either with the excited singlet or triplet state of the deazaflavin initiating either the unproductive (red) or productive (blue) pathway. In the unproductive pathway a singlet‐born spin‐correlated radical pair, 1[dFlsq,Ssac.+], is formed after eT, which recombines faster than it is formed. In contrast, in the productive pathway eT to the triplet state results in a triplet‐born radical pair, 3[dFlsq,Ssac.+], allowing the accumulation of the considerably stable dFlsq. A second photon can be absorbed by dFlsq enabling a consecutive photo‐induced electron transfer from dFlsq* to the substrate, (EDG)Ar−Br/Cl/F, regenerating dFlox in its ground state, closing the photocatalytic cycle, and initiating dehalogenation. The concentration of Ssac is decisive on the systems′ reaction pathway, where the enhancement of the ISC by the IHAE promotes the productive pathway via the triplet manifold. Bromine in the deazaisoalloxazine moiety provides maximal ISC, but photodissociates after prolonged illumination.
